Type: protein
Organism: Homo sapiens

Curated causal relations that act on it:
Ub:E2 (complex: E2 conjugating enzyme, Ubiquitin) up-regulates the activity of [this protein] by ubiquitination.
  Evidence (PMID 34199813; Homo sapiens): The ubiquitination process is mediated sequentially by three classes of enzymes consisting of a Ub-activating enzyme E1, a Ub-conjugating enzyme E2, and a Ub ligase E3. Ub is first activated by E1 in an adenosine 5′-triphosphate (ATP)-dependent manner t

Regulated entity: BIRC8
Identifier: Q96P09
Protein name: Baculoviral IAP repeat-containing protein 8